Relations of Homo sapiens PCDH1 in Comparative Toxicogenomics Database, through Pathway Commons
This database curates links between chemicals and genes. Its gene-to-gene pairs are inferred by rule, often only because both genes are linked to the same chemical, so the cited papers may not show a direct effect.

PCDH1 has its expression controlled by TGFB1 [PMID 30165855].
PCDH1 is affected by 17beta-estradiol [PMID 30165855]; 17beta-hydroxy-5alpha-androstan-3-one [PMID 29581250]; FR900359 [PMID 37730182]; Lactic Acid [PMID 30851411]; N-Nitrosopyrrolidine [PMID 32234424]; S-(1,2-dichlorovinyl)-L-cysteine [PMID 35811015]; aflatoxin B1 [PMID 22100608, 27153756, 30157460]; aldehyde [PMID 25014914]; all-trans-retinoic acid [PMID 15498508]; amiodarone [PMID 19774075]; benzo[a]pyrene [PMID 27901495]; butanal [PMID 26079696]; calcitriol [PMID 21592394, 26485663]; cisplatin [PMID 27392435]; diazinon [PMID 22964155]; dimethylarsinic acid [PMID 17720352]; doxorubicin [PMID 29803840]; ethanol [PMID 28986285, 30319688]; isotretinoin [PMID 18769122]; leflunomide [PMID 28988120]; lipopolysaccharide [PMID 35811015]; methylarsonous acid [PMID 22108045]; paracetamol [PMID 22230336, 29067470]; pentanal [PMID 26079696]; perfluorononanoic acid [PMID 32588087].
PCDH1 is affected by propanal [PMID 26079696]; silicon dioxide [PMID 25895662]; tamibarotene [PMID 15498508]; testosterone [PMID 21592394]; triclosan [PMID 30510588]; urethane [PMID 28818685]; vorinostat [PMID 18769122].